# lta4h, leukotriene A4 hydrolase (Danio rerio)

Lipid-related gene in the LIPID MAPS Proteome Database (LMP011765). Gene ID 406575. UniProt Q6NUX4.

Synonyms: zgc:85809
Catalytic Activity: (7E,9E,11Z,14Z)-(5S,6S)-5,6-epoxyicosa- 7,9,11,14-tetraenoate + H(2)O = (6Z,8E,10E,14Z)-(5S,12R)-5,12- dihydroxyicosa-6,8,10,14-tetraenoate.
Cofactor: Note=Binds 1 zinc ion per subunit. ;
Pathway: Lipid metabolism; leukotriene B4 biosynthesis.
Similarity: Belongs to the peptidase M1 family.
Subcellular Location: Cytoplasm .
GO function: leukotriene-A4 hydrolase activity (IEA); metallopeptidase activity (IEA); zinc ion binding (IEA)
GO process: inflammatory response (IMP); leukotriene biosynthetic process (IEA)
GO component: cytoplasm (IEA)
Domains: Armadillo-type fold; Leukotriene A4 hydrolase; Peptidase M1, alanine aminopeptidase/leukotriene A4 hydrolase; Peptidase M1, leukotriene A4 hydrolase, aminopeptidase C-terminal; Peptidase M1, membrane alanine aminopeptidase, N-terminal